Organism: Homo sapiens
Source: CollecTRI
Content: signed transcription factor to target gene interactions collected from curated and text-mined resources

Targets with no sign in the literature, counted as activated by default (10):
- CFTR (CF transmembrane conductance regulator): ExTRI, SIGNOR, TRRUST; PMID 20972246
- SLC4A9 (solute carrier family 4 member 9): ExTRI; PMID 16159312
- TSC22D1 (TSC22 domain family member 1): GEREDB; PMID 11313351
- PAX2 (paired box 2): GEREDB; PMID 15459102
- CDH1 (cadherin 1): ExTRI; PMID 9153225
- TSC1 (TSC complex subunit 1): ExTRI; PMID 11313351
- SLC26A4 (solute carrier family 26 member 4): ExTRI, GEREDB, TRRUST; PMID 12642503, 17503324, 19648736
- SIX1 (SIX homeobox 1): GEREDB; PMID 17035528
- PAX8 (paired box 8): ExTRI, GEREDB; PMID 12538519, 15188428, 15459102, 15604103
- APP (amyloid beta precursor protein): ExTRI; PMID 19214237

Transcription factor: FOXI1 (forkhead box I1)
